EC 2.3.1.51: 1-acylglycerol-3-phosphate O-acyltransferase (BRENDA) (part 1 of 6)
Synonyms: 1-acyl-sn-glycero-3-phosphate acyltransferase, 1-acyl-sn-glycero-3-phosphate acyltransferase 1, 1-acyl-sn-glycero-3-phosphate acyltransferase 9, 1-acyl-sn-glycerol 3-phosphate acyltransferase, 1-acyl-sn-glycerol 3-phosphate acyltransferases, 1-acyl-sn-glycerol-3-phosphate acyltransferas, 1-acyl-sn-glycerol-3-phosphate acyltransferase, 1-acylglycero-3-phosphate acyltransferase, 1-acylglycerol 3-phosphate O-acyltransferase, 1-acylglycerol-3-phosphate acyltransferase, 1-acylglycerol-3-phosphate-O-acyltransferase, 1-acylglycerol-3-phosphate-O-acyltransferase 2, 1-acylglycerol-3-phosphate-O-acyltransferase isoform10/glycerol-3-phosphate acyltransferase isoform 3, 1-acylglycerol-3-phosphate-O-acyltransferase-1, 1-acylglycerolphosphate acyltransferase, 1-acylglycerophosphate acyltransferase, 1-Agpat2, ABHD5, acyl-CoA:lysophosphatidic acid acyltransferase, acyl-CoA:lysophospholipid acyltransferase, acyl-coenzyme A-dependent lysophosphatidic acid acyltransferase, acylglycerophosphate acyltransferase 4, acyltransferase, 1-acylglycerol phosphate, AGPAT, AGPAT1, AGPAT10/GPAT3, AGPAT11, AGPAT2, AGPAT3, AGPAT4, AGPAT5, AGPAT6/GPAT4, AGPAT9, ALE1, At4g24160, CGFI-58, cgi-58 protein, CGI-58/ABHD5, coenzyme A-dependent lysophosphatidic acid, endoplasmic reticulum-located LPAT, ER-located LPAT, glycerol-3-phosphate acyltransferase-1, GPAT-1, ICT1 protein, LOA1, LPA acyltransferase, LPAAT, LPAAT-beta, LPAAT3, LPAAT4, LPAATbeta, LPAATdelta, LPAT, LPCAT1, LPCAT2, lysophosphatidic acid acyl transferase, lysophosphatidic acid acyltansferase, lysophosphatidic acid acyltransferase, lysophosphatidic acid acyltransferase 3, lysophosphatidic acid acyltransferase beta, lysophosphatidic acid ayltransferase, lysophosphatidic acid-acyltransferase, lysophosphatidic acid–specific acyltransferase, lysophosphatidyl acyltransferase, lysophosphatidylcholine acyltransferase 1, mAGPAT1, mAGPAT2, mAGPAT3, mAGPAT4, mAGPAT5, More, oleoyl-CoA lysophosphatidic acid acyltransferase, PlsC, SLC1, Slc1p, Slc4p, SMc00714 protein, YPR139c
BRENDA pathways: CDP-diacylglycerol biosynthesis
KEGG pathways: Biosynthesis of secondary metabolites; Glycerolipid metabolism; Glycerophospholipid metabolism
MetaCyc pathways: CDP-diacylglycerol biosynthesis I; CDP-diacylglycerol biosynthesis II; CDP-diacylglycerol biosynthesis III; anandamide biosynthesis I; anandamide biosynthesis II; diacylglycerol and triacylglycerol biosynthesis; oleate biosynthesis III (cyanobacteria); palmitoleate biosynthesis III (cyanobacteria); palmitoyl ethanolamide biosynthesis; phosphatidate biosynthesis (yeast); phospholipid remodeling (phosphatidate, yeast); phospholipid remodeling (phosphatidylethanolamine, yeast); plasmalogen biosynthesis I (aerobic); stigma estolide biosynthesis

Hershenson, S.; Ernst-Fonberg, M.L. Comparison of 1-acylglycerophosphate and glycerophosphate acyltransferases from Euglena microsomes (1984), Int. J. Biochem., 16, 219-223.
Organisms: Euglena sp.
Substrates and products: acyl-CoA + 1-acyl-sn-glycerol 3-phosphate -> CoA + 1,2-diacyl-sn-glycerol 3-phosphate; acyl-CoA + 1-palmitoyl-sn-glycerol 3-phosphate -> CoA + 1-palmitoyl-2-acyl-sn-glycerol 3-phosphate; acyl-CoA + linoleoyl-sn-glycerol 3-phosphate -> CoA + ?; acyl-CoA + myristoyl-sn-glycerol 3-phosphate -> CoA + ?; oleoyl-CoA + 1-acyl-sn-glycerol 3-phosphate -> CoA + 1-acyl-2-oleoyl-sn-glycerol 3-phosphate; palmitoyl-CoA + 1-acyl-sn-glycerol 3-phosphate -> CoA + 1-acyl-2-palmitoyl-sn-glycerol 3-phosphate
Inhibitors (-): N-ethylmaleimide
KM: 0.004 mM for oleoyl-CoA; 0.007 mM for palmitoyl-CoA
Localisation: microsome

Bell, R.M.; Coleman, R.A. Enzymes of triacylglycerol formation in mammals (1983), The Enzymes, 3rd Ed. (Boyer, P. D. , ed. ), 16, 87-111.
Organisms: Rattus norvegicus
Natural substrates and products: acyl-CoA + 1-acyl-sn-glycerol 3-phosphate -> CoA + 1,2-diacyl-sn-glycerol 3-phosphate (involved in phospholipid biosynthesis)
Substrates and products: acyl-CoA + 1-acyl-sn-glycerol 3-phosphate -> CoA + 1,2-diacyl-sn-glycerol 3-phosphate (product: i.e. phosphatidic acid); palmitoyl-CoA + 1-acyl-sn-glycerol 3-phosphate -> CoA + 1-acyl-2-palmitoyl-sn-glycerol 3-phosphate
Inhibitors (-): no inhibition by sulfhydryl reagents, 1-acylglycerol 3-phosphoethanol, 1-acylglycerol 3-phosphoethanolamine, 1-acylglycerol 3-phosphodimethylethanolamine, 1-acylglycerol 3-choline
Localisation: microsome (not rat liver peroxisomes); microsome (intrinsic membrane protein, cytoplasmic surface)
Source tissue: liver; lung

Frentzen, M.; Heinz, E.; McKeon, T.A.; Stumpf, P.K. Specificities and selectivities of glycerol-3-phosphate acyltransferase and monoacylglycerol-3-phosphate acyltransferase from pea and spinach chloroplasts (1983), Eur. J. Biochem., 129, 629-636.
Organisms: Pisum sativum, Spinacia oleracea
Protein: pea, cv. Kleine Rheinlaenderin [Pisum sativum]; spinach, cv. Mona Lisa [Spinacia oleracea]
Natural substrates and products: acyl-[acyl-carrier protein] + 1-acyl-sn-glycerol 3-phosphate -> ACP + 1,2-diacyl-sn-glycerol 3-phosphate (involved in phospholipid biosynthesis in chloroplasts) [Spinacia oleracea, Pisum sativum]; acyl-ACP rather than acyl-CoA is the physiological acyl donor for glycerolipid biosynthesis in chloroplasts [Spinacia oleracea, Pisum sativum]
Substrates and products: acyl-ACP + 1-acyl-sn-glycerol 3-phosphate -> ACP + 1,2-diacyl-sn-glycerol 3-phosphate (catalyzes acylation of position 2 hydroxyl-group, acyl-donor: highly specific for palmitoyl-ACP preferred to oleoyl-ACP, acyl-acceptors are: 1-oleoyl-sn-glycerol 3-phosphate, which is the best and 1-palmitoyl-sn-glycerol 3-phosphate) [Spinacia oleracea, Pisum sativum]; acyl-CoA + 1-acyl-sn-glycerol 3-phosphate -> CoA + 1,2-diacyl-sn-glycerol 3-phosphate [Spinacia oleracea, Pisum sativum]; acyl-CoA + 1-palmitoyl-sn-glycerol 3-phosphate -> CoA + 1-palmitoyl-2-acyl-sn-glycerol 3-phosphate [Spinacia oleracea, Pisum sativum]; acyl-CoA + linoleoyl-sn-glycerol 3-phosphate -> CoA + ? [Spinacia oleracea, Pisum sativum]; acyl-CoA + myristoyl-sn-glycerol 3-phosphate -> CoA + ? [Spinacia oleracea, Pisum sativum]; the enzyme uses preferably ACP-thioesters for the acylation of 1-acylglycerol 3-phosphate, the enzyme does not accept glycerol 3-phosphate as acyl-acceptor [Spinacia oleracea, Pisum sativum]; no acyl-donors are coenzyme A derivatives [Spinacia oleracea, Pisum sativum]; no acyl acceptor is glycerol 3-phosphate [Spinacia oleracea, Pisum sativum]
Localisation: chloroplast envelope [Spinacia oleracea, Pisum sativum]; membrane [Spinacia oleracea, Pisum sativum]
Source tissue: leaf [Spinacia oleracea, Pisum sativum]
pH optimum: 7.4 (assay at) [Spinacia oleracea, Pisum sativum]
Purification: partial [Spinacia oleracea, Pisum sativum]

Frentzen, M.; Neuburger, M.; Joyard, J.; Douce, R. Intraorganelle localization and substrate specificities of the mitochondrial acyl-CoA: sn-glycerol-3-phosphate O-acyltransferase and acyl-CoA: 1-acyl-sn-glycerol-3-phosphate O-acyltransferase from potato tubers and pea leaves (1990), Eur. J. Biochem., 187, 395-402.
Organisms: Pisum sativum, Solanum tuberosum
Protein: cv. Douce Provence; pea, cv. Kleine Rheinlaenderin [Pisum sativum]; potato [Solanum tuberosum]
Natural substrates and products: acyl-CoA + 1-acyl-sn-glycerol 3-phosphate -> CoA + 1,2-diacyl-sn-glycerol 3-phosphate (involved in phospholipid biosynthesis) [Pisum sativum, Solanum tuberosum]
Substrates and products: acyl-ACP + 1-acyl-sn-glycerol 3-phosphate -> ACP + 1,2-diacyl-sn-glycerol 3-phosphate (negligible) [Pisum sativum, Solanum tuberosum]; acyl-CoA + 1-acyl-sn-glycerol 3-phosphate -> CoA + 1,2-diacyl-sn-glycerol 3-phosphate (i.e. lysophosphatidic acid, highly specific for 1-acyl-sn-glycerol 3-phosphate, catalyzes acylation of position 2 hydroxyl-group; product: i.e. phosphatidic acid) [Pisum sativum, Solanum tuberosum]; acyl-CoA + 1-oleoyl-sn-glycerol 3-phosphate -> CoA + 2-acyl-1-oleoyl-sn-glycerol 3-phosphate [Pisum sativum, Solanum tuberosum]; acyl-CoA + 1-palmitoyl-sn-glycerol 3-phosphate -> CoA + 1-palmitoyl-2-acyl-sn-glycerol 3-phosphate [Pisum sativum, Solanum tuberosum]; acyl-CoA + linoleoyl-sn-glycerol 3-phosphate -> CoA + ? [Pisum sativum, Solanum tuberosum]; acyl-CoA + myristoyl-sn-glycerol 3-phosphate -> CoA + ? [Pisum sativum, Solanum tuberosum]; linoleoyl-CoA + 1-acyl-sn-glycerol 3-phosphate -> CoA + 1-acyl-2-linoleoyl-sn-glycerol 3-phosphate [Pisum sativum, Solanum tuberosum]; the enzyme shows higher activities with acyl-CoA than with the corresponding acyl-(acyl carrier protein) thioesters, the enzyme is more active on unsaturated than on saturated acyl-CoA thioesters [Pisum sativum, Solanum tuberosum]; no acyl-donors are coenzyme A derivatives [Pisum sativum, Solanum tuberosum]; no acyl acceptor is glycerol 3-phosphate [Pisum sativum, Solanum tuberosum]; oleoyl-CoA + 1-acyl-sn-glycerol 3-phosphate -> CoA + 1-acyl-2-oleoyl-sn-glycerol 3-phosphate [Pisum sativum, Solanum tuberosum]; palmitoyl-CoA + 1-acyl-sn-glycerol 3-phosphate -> CoA + 1-acyl-2-palmitoyl-sn-glycerol 3-phosphate (palmitoyl-CoA is a poor substrate) [Pisum sativum, Solanum tuberosum]
Specific activity: 0.0000108 µmol/min/mg (inner mitochondrial membrane) [Solanum tuberosum]; 0.0000192 µmol/min/mg (mitochondria) [Solanum tuberosum]; 0.0002742 µmol/min/mg (outer mitochondrial membrane) [Solanum tuberosum]
Localisation: mitochondrial outer membrane (firmly bound) [Pisum sativum, Solanum tuberosum]; mitochondrion [Pisum sativum, Solanum tuberosum]
Source tissue: leaf [Pisum sativum]; tuber [Solanum tuberosum]
pH optimum: 8-10 (broad) [Solanum tuberosum]

Zaror-Behrens, G.; Kako, K.J. Positional and fatty acid specificity of monoacyl- and diacylglycerol 3-phosphate formation by rabbit heart microsomes (1976), Biochim. Biophys. Acta, 441, 1-13.
Organisms: Oryctolagus cuniculus
Substrates and products: acyl-CoA + 1-acyl-sn-glycerol 3-phosphate -> CoA + 1,2-diacyl-sn-glycerol 3-phosphate; acyl-CoA + 1-palmitoyl-sn-glycerol 3-phosphate -> CoA + 1-palmitoyl-2-acyl-sn-glycerol 3-phosphate; acyl-CoA + linoleoyl-sn-glycerol 3-phosphate -> CoA + ?; acyl-CoA + myristoyl-sn-glycerol 3-phosphate -> CoA + ?; arachidonoyl-CoA + 1-acyl-sn-glycerol 3-phosphate -> CoA + 1-acyl-2-arachidonoyl-sn-glycerol 3-phosphate (arachidonoyl-CoA is a poor substrate); erucoyl-CoA + 1-acyl-sn-glycerol 3-phosphate -> CoA + 1-acyl-2-erucoyl-sn-glycerol 3-phosphate (erucoyl-CoA is a poor substrate); linoleoyl-CoA + 1-acyl-sn-glycerol 3-phosphate -> CoA + 1-acyl-2-linoleoyl-sn-glycerol 3-phosphate; palmitoyl-CoA + 1-acyl-sn-glycerol 3-phosphate -> CoA + 1-acyl-2-palmitoyl-sn-glycerol 3-phosphate; stearoyl-CoA + 1-acyl-sn-glycerol 3-phosphate -> CoA + 1-acyl-2-stearoyl-sn-glycerol 3-phosphate (stearoyl-CoA is a poor substrate)
Inhibitors (-): 1-palmitoyl-sn-glycerol 3-phosphate (above 0.05 mM)
Localisation: microsome
Source tissue: heart
Temperature optimum: 30 °C (assay at)

Okuyama, H.; Wakil, S.J. Positional specificities of acyl coenzyme A: glycerophosphate and acyl coenzyme A: monoacylglycerophosphate acyltransferases in Escherichia coli (1973), J. Biol. Chem., 248, 5197-5205.
Organisms: Escherichia coli, Escherichia coli B / ATCC 11303
Protein: B [Escherichia coli, Escherichia coli B / ATCC 11303]
Substrates and products: acyl-CoA + 1-acyl-sn-glycerol 3-phosphate -> CoA + 1,2-diacyl-sn-glycerol 3-phosphate (product: i.e. phosphatidic acid) [Escherichia coli]; acyl-CoA + 2-acyl-sn-glycerol 3-phosphate -> CoA + ? (the enzyme does not acylate 2-acyl-sn-glycerol 3-phosphate) [Escherichia coli]; effect of acyl-CoA concentrations on enzyme reaction [Escherichia coli, Escherichia coli B / ATCC 11303]; 1-acyl-sn-glycerol 3-phosphate is readily acylated by unsaturated and saturated acyl-CoAs [Escherichia coli, Escherichia coli B / ATCC 11303]; oleoyl-CoA + 1-acyl-sn-glycerol 3-phosphate -> CoA + 1-acyl-2-oleoyl-sn-glycerol 3-phosphate (twice as good as palmitoyl-CoA) [Escherichia coli]; palmitoyl-CoA + 1-acyl-sn-glycerol 3-phosphate -> CoA + 1-acyl-2-palmitoyl-sn-glycerol 3-phosphate [Escherichia coli]
Metals and ions: no Mg2+-requirement [Escherichia coli]
Inhibitors (-): MgCl2 (at high concentrations) [Escherichia coli]
Localisation: membrane [Escherichia coli]
pH optimum: 7.5 (assay at) [Escherichia coli]; 7.5-8 [Escherichia coli]
pH range: 6.6-8.6 (about half-maximal activity at pH 6.6 and 8.6) [Escherichia coli]
Stability: slow freezing inactivates [Escherichia coli]
Storage: -15°C to 4°C, particulate preparation, fast-frozen in liquid N2, unstable [Escherichia coli]; -15°C, less than a day [Escherichia coli]; -80°C, particulate preparation, fast-frozen in liquid N2, 3 months [Escherichia coli]

Okuyama, H.; Yamada, K.; Ikezawa, H.; Wakil, S.J. Factors affecting the acyl selectivities of acyltransferases in Escherichia coli (1976), J. Biol. Chem., 251, 2487-2492.
Organisms: Escherichia coli, Escherichia coli B / ATCC 11303
Protein: B [Escherichia coli, Escherichia coli B / ATCC 11303]
Substrates and products: acyl-CoA + 1-acyl-sn-glycerol 3-phosphate -> CoA + 1,2-diacyl-sn-glycerol 3-phosphate (acyl-donors are saturated and unsaturated fatty acyl-CoAs) [Escherichia coli]; lauroyl-CoA + 1-acyl-sn-glycerol 3-phosphate -> CoA + 1-acyl-2-lauroyl-sn-glycerol 3-phosphate (lauroyl-CoA is a poor substrate) [Escherichia coli]; the enzyme can utilize various saturated and unsaturated acyl-CoAs at comparable rates, unsaturated fatty acyl-CoAs with cis- or trans-configuration are slightly better substrates than saturated acyl-CoAs [Escherichia coli]; effect of variable ratios of oleoyl-CoA to palmitoyl-CoA on the reaction [Escherichia coli]; myristoyl-CoA + 1-acyl-sn-glycerol 3-phosphate -> CoA + 1-acyl-2-myristoyl-sn-glycerol 3-phosphate (myristoyl-CoA is a poor substrate) [Escherichia coli]; oleoyl-CoA + 1-acyl-sn-glycerol 3-phosphate -> CoA + 1-acyl-2-oleoyl-sn-glycerol 3-phosphate (high selectivity for oleate) [Escherichia coli]; palmitoyl-CoA + 1-acyl-sn-glycerol 3-phosphate -> CoA + 1-acyl-2-palmitoyl-sn-glycerol 3-phosphate (palmitoyl-CoA is the best substrate) [Escherichia coli]
Localisation: membrane [Escherichia coli]
pH optimum: 7.5 (assay at) [Escherichia coli]
Temperature optimum: 23-26 °C (assay at) [Escherichia coli]

Yamada, K.; Okuyama, H.; Endo, Y.; Ikezawa, H. Acyltransferase systems involved in phospholipid metabolism in Saccharomyces cerevisiae (1977), Arch. Biochem. Biophys., 183, 281-289.
Organisms: Saccharomyces cerevisiae, Saccharomyces cerevisiae OC-2
Protein: OC-2 [Saccharomyces cerevisiae, Saccharomyces cerevisiae OC-2]
Substrates and products: acyl-CoA + 1-acyl-sn-glycerol 3-phosphate -> CoA + 1,2-diacyl-sn-glycerol 3-phosphate (i.e. lysophosphatidic acid, highly specific for 1-acyl-sn-glycerol 3-phosphate, catalyzes acylation of position 2 hydroxyl-group; product: i.e. phosphatidic acid) [Saccharomyces cerevisiae]; acyl-CoA + 1-acyl-sn-glycerol 3-phosphate -> CoA + 1,2-diacyl-sn-glycerol 3-phosphate (effect of substrate concentration; product: i.e. phosphatidic acid) [Saccharomyces cerevisiae]; acyl-CoA + 1-acyl-sn-glycerol 3-phosphate -> CoA + 1,2-diacyl-sn-glycerol 3-phosphate (the enzyme utilizes saturated and unsaturated acyl-CoAs at comparable rates; product: i.e. phosphatidic acid) [Saccharomyces cerevisiae]; acyl-CoA + 2-acyl-sn-glycerol 3-phosphate -> CoA + ? (the rate of CoA-liberation is much lower than with 1-acyl-sn-glycerol 3-phosphate) [Saccharomyces cerevisiae]; very broad specificity for acyl-CoAs, the enzyme does not seem to discriminate strictly the cis and trans configurations or the position of double bond in the fatty acyl moiety [Saccharomyces cerevisiae]; oleoyl-CoA + 1-acyl-sn-glycerol 3-phosphate -> CoA + 1-acyl-2-oleoyl-sn-glycerol 3-phosphate [Saccharomyces cerevisiae]; palmitoyl-CoA + 1-acyl-sn-glycerol 3-phosphate -> CoA + 1-acyl-2-palmitoyl-sn-glycerol 3-phosphate [Saccharomyces cerevisiae]
Localisation: membrane [Saccharomyces cerevisiae]; microsome [Saccharomyces cerevisiae]; mitochondrion (the presence of the enzyme in the mitochondrial fraction cannot be explained by the contamination of microsomes in this fraction) [Saccharomyces cerevisiae]
pH optimum: 7-9 (broad) [Saccharomyces cerevisiae]

Yamashita, S.; Hosaka, K.; Miki, Y.; Numa, S. Glycerolipid acyltransferases from rat liver: 1-acylglycerophosphate acyltransferase, 1-acylglycerophosphorylcholine acyltransferase, and diacylglycerol acyltransferase (1981), Methods Enzymol., 71, 528-536.
Organisms: Rattus norvegicus
Natural substrates and products: acyl-CoA + 1-acyl-sn-glycerol 3-phosphate -> CoA + 1,2-diacyl-sn-glycerol 3-phosphate (involved in phospholipid biosynthesis)
Substrates and products: acyl-CoA + 1-acyl-sn-glycerol 3-phosphate -> CoA + 1,2-diacyl-sn-glycerol 3-phosphate (monoenic and dienic acyl-CoA thioesters; product: i.e. phosphatidic acid); acyl-CoA + 1-arachidonoyl-sn-glycerol 3-phosphate -> CoA + 1-arachidonoyl-2-acyl-sn-glycerol 3-phosphate (less efficient than 1-acyl-sn-glycerol 3-phosphate); acyl-CoA + 1-stearoyl-sn-glycerol 3-phosphate -> CoA + 1-stearoyl-2-acyl-sn-glycerol 3-phosphate (less efficient than 1-acyl-sn-glycerol 3-phosphate); arachidonoyl-CoA + 1-acyl-sn-glycerol 3-phosphate -> CoA + 1-acyl-2-arachidonoyl-sn-glycerol 3-phosphate (arachidonoyl-CoA is a poor substrate); lauroyl-CoA + 1-acyl-sn-glycerol 3-phosphate -> CoA + 1-acyl-2-lauroyl-sn-glycerol 3-phosphate (lauroyl-CoA is a poor substrate); linoleoyl-CoA + 1-acyl-sn-glycerol 3-phosphate -> CoA + 1-acyl-2-linoleoyl-sn-glycerol 3-phosphate; myristoyl-CoA + 1-acyl-sn-glycerol 3-phosphate -> CoA + 1-acyl-2-myristoyl-sn-glycerol 3-phosphate (myristoyl-CoA is a poor substrate); oleoyl-CoA + 1-acyl-sn-glycerol 3-phosphate -> CoA + 1-acyl-2-oleoyl-sn-glycerol 3-phosphate; palmitoleoyl-CoA + 1-acyl-sn-glycerol 3-phosphate -> CoA + 1-acyl-2-palmitoleoyl-sn-glycerol 3-phosphate; palmitoyl-CoA + 1-acyl-sn-glycerol 3-phosphate -> CoA + 1-acyl-2-palmitoyl-sn-glycerol 3-phosphate; stearoyl-CoA + 1-acyl-sn-glycerol 3-phosphate -> CoA + 1-acyl-2-stearoyl-sn-glycerol 3-phosphate (stearoyl-CoA is a poor substrate)
Specific activity: 0.44 µmol/min/mg
Localisation: microsome
Source tissue: liver
Temperature optimum: 37 °C (assay at)
Stability: ethylene glycol, 20% v/v, stabilizes
Purification: partial

Hill, E.E.; Lands, W.E.M. Incorporation of long-chain and polyunsaturated acids into phosphatidate and phosphatidylcholine (1968), Biochim. Biophys. Acta, 152, 645-648.
Organisms: Rattus norvegicus
Substrates and products: acyl-CoA + 1-acyl-sn-glycerol 3-phosphate -> CoA + 1,2-diacyl-sn-glycerol 3-phosphate (1 to 6 double bonds; product: i.e. phosphatidic acid); acyl-CoA + 1-acyl-sn-glycerol 3-phosphate -> CoA + 1,2-diacyl-sn-glycerol 3-phosphate (with 1 to 5 double bonds; product: i.e. phosphatidic acid); acyl-CoA + 1-acyl-sn-glycerol 3-phosphate -> CoA + 1,2-diacyl-sn-glycerol 3-phosphate (unsaturated preferred; product: i.e. phosphatidic acid); acyl-CoA + 1-acyl-sn-glycerol 3-phosphate -> CoA + 1,2-diacyl-sn-glycerol 3-phosphate (C-16, C-18, C-20 acyl-CoAs and C-22 acyl-CoA; product: i.e. phosphatidic acid); palmitoyl-CoA + 1-acyl-sn-glycerol 3-phosphate -> CoA + 1-acyl-2-palmitoyl-sn-glycerol 3-phosphate
Inhibitors (-): 1-acyl-sn-glycero 3-phosphate (high concentration)
Source tissue: liver

Yamashita, S.; Nakaya, N.; Miki, Y.; Numa, S. Separation of 1-acylglycerolphosphate acyltransferase and 1-acylglycerolphosphorylcholine acyltransferase of rat liver microsomes (1975), Proc. Natl. Acad. Sci. USA, 72, 600-603.
Organisms: Rattus norvegicus
Substrates and products: acyl-CoA + 1-acyl-sn-glycerol 3-phosphate -> CoA + 1,2-diacyl-sn-glycerol 3-phosphate (product: i.e. phosphatidic acid); arachidonoyl-CoA + 1-acyl-sn-glycerol 3-phosphate -> CoA + 1-acyl-2-arachidonoyl-sn-glycerol 3-phosphate (arachidonoyl-CoA is a poor substrate); lauroyl-CoA + 1-acyl-sn-glycerol 3-phosphate -> CoA + 1-acyl-2-lauroyl-sn-glycerol 3-phosphate (lauroyl-CoA is a poor substrate); linoleoyl-CoA + 1-acyl-sn-glycerol 3-phosphate -> CoA + 1-acyl-2-linoleoyl-sn-glycerol 3-phosphate (linoleoyl-CoA is a good substrate but is utilized less efficiently than oleoyl-CoA); the enzyme exhibits a considerable selectivity for monoenoic and dienoic fatty acyl-CoA thioesters; myristoyl-CoA + 1-acyl-sn-glycerol 3-phosphate -> CoA + 1-acyl-2-myristoyl-sn-glycerol 3-phosphate (myristoyl-CoA is a poor substrate); oleoyl-CoA + 1-acyl-sn-glycerol 3-phosphate -> CoA + 1-acyl-2-oleoyl-sn-glycerol 3-phosphate (is the most effective acyl donor); palmitoleoyl-CoA + 1-acyl-sn-glycerol 3-phosphate -> CoA + 1-acyl-2-palmitoleoyl-sn-glycerol 3-phosphate (palmitoleoyl-CoA is a good substrate but is utilized less efficiently than oleoyl-CoA); palmitoyl-CoA + 1-acyl-sn-glycerol 3-phosphate -> CoA + 1-acyl-2-palmitoyl-sn-glycerol 3-phosphate (palmitoyl-CoA is a poor substrate); stearoyl-CoA + 1-acyl-sn-glycerol 3-phosphate -> CoA + 1-acyl-2-stearoyl-sn-glycerol 3-phosphate (stearoyl-CoA is a poor substrate)
Inhibitors (-): Triton X-100 (0.5 mM and above)
Localisation: microsome
Source tissue: liver
Thermal stability: 43 °C (t1/2: 62 min)
Stability: ethylene glycol, 20% v/v, stabilizes
Purification: partial; using solubilization with Triton X-100 and gel filtration, separation from EC 2.3.1.23

Miki, Y.; Hosaka, K.; Yamashita, S.; Handa, H.; Numa, S. Acyl-acceptor specificities of 1-acylglycerolphosphate acyltransferase and 1-acylglycerophosphorylcholine acyltransferase resolved from rat liver microsomes (1977), Eur. J. Biochem., 81, 433-441.
Organisms: Rattus norvegicus
Substrates and products: acyl-CoA + 1-acyl-sn-glycerol 3-phosphate -> CoA + 1,2-diacyl-sn-glycerol 3-phosphate; acyl-CoA + 1-arachidonoyl-sn-glycerol 3-phosphate -> CoA + 1-arachidonoyl-2-acyl-sn-glycerol 3-phosphate (less efficient than 1-acyl-sn-glycerol 3-phosphate); acyl-CoA + 1-oleoyl-sn-glycerol 3-phosphate -> CoA + 2-acyl-1-oleoyl-sn-glycerol 3-phosphate; acyl-CoA + 1-palmitoyl-sn-glycerol 3-phosphate -> CoA + 1-palmitoyl-2-acyl-sn-glycerol 3-phosphate; acyl-CoA + 1-stearoyl-sn-glycerol 3-phosphate -> CoA + 1-stearoyl-2-acyl-sn-glycerol 3-phosphate (less efficient than 1-acyl-sn-glycerol 3-phosphate); acyl-CoA + linoleoyl-sn-glycerol 3-phosphate -> CoA + ?; acyl-CoA + myristoyl-sn-glycerol 3-phosphate -> CoA + ?; arachidonoyl-CoA + 1-acyl-sn-glycerol 3-phosphate -> CoA + 1-acyl-2-arachidonoyl-sn-glycerol 3-phosphate; lauroyl-CoA + 1-acyl-sn-glycerol 3-phosphate -> CoA + 1-acyl-2-lauroyl-sn-glycerol 3-phosphate; linoleoyl-CoA + 1-acyl-sn-glycerol 3-phosphate -> CoA + 1-acyl-2-linoleoyl-sn-glycerol 3-phosphate; no acceptors are 1-acyl-sn-glycero-3-phosphoethanolamine, 1-acyl-sn-glycero-3-phosphomonomethylethanolamine, 1-acyl-sn-glycero-3-phosphodimethylethanolamine or 1-acyl-sn-glycero-3-phosphocholine; oleoyl-CoA + 1-acyl-sn-glycerol 3-phosphate -> CoA + 1-acyl-2-oleoyl-sn-glycerol 3-phosphate; palmitoyl-CoA + 1-acyl-sn-glycerol 3-phosphate -> CoA + 1-acyl-2-palmitoyl-sn-glycerol 3-phosphate
Localisation: microsome
Source tissue: liver

Rajasekharan, R.; Ray, T.K.; Cronan, J.E. A direct nonchromatographic assay for 1-acyl-sn-glycerol-3-phosphate acyltransferase (1988), Anal. Biochem., 173, 376-382.
Organisms: Escherichia coli
Protein: K12, strains: LCD45 and CE1061
Natural substrates and products: acyl-CoA + 1-acyl-sn-glycerol 3-phosphate -> CoA + 1,2-diacyl-sn-glycerol 3-phosphate (involved in phospholipid biosynthesis)
Substrates and products: acyl-CoA + 1-acyl-sn-glycerol 3-phosphate -> CoA + 1,2-diacyl-sn-glycerol 3-phosphate (i.e. lysophosphatidic acid, highly specific for 1-acyl-sn-glycerol 3-phosphate, catalyzes acylation of position 2 hydroxyl-group; product: i.e. phosphatidic acid); description of a direct nonchromatographic assay for the enzyme; palmitoyl-CoA + 1-acyl-sn-glycerol 3-phosphate -> CoA + 1-acyl-2-palmitoyl-sn-glycerol 3-phosphate
Localisation: membrane
pH optimum: 9 (assay at)
Temperature optimum: 30 °C (assay at)

Kessels, J.M.M.; Ousen, H.; Van den Bosch, H. Facilitated utilization of endogenously synthesized lysophosphatidic acid by 1-acylglycerophosphate acyltransferase from Escherichia coli (1983), Biochim. Biophys. Acta, 753, 227-235.
Organisms: Escherichia coli
Protein: K12, strains: LCD45 and CE1061
Natural substrates and products: acyl-CoA + 1-acyl-sn-glycerol 3-phosphate -> CoA + 1,2-diacyl-sn-glycerol 3-phosphate (involved in phospholipid biosynthesis)
Substrates and products: acyl-CoA + 1-acyl-sn-glycerol 3-phosphate -> CoA + 1,2-diacyl-sn-glycerol 3-phosphate (product: i.e. phosphatidic acid); acyl-CoA + 1-palmitoyl-sn-glycerol 3-phosphate -> CoA + 1-palmitoyl-2-acyl-sn-glycerol 3-phosphate; acyl-CoA + linoleoyl-sn-glycerol 3-phosphate -> CoA + ?; acyl-CoA + myristoyl-sn-glycerol 3-phosphate -> CoA + ?; lysophosphatidic acid, synthesized by EC 2.3.1.15, is utilized by the enzyme without prior mixing with the total membrane-associated pool of lysophosphatidic acid, and suggest a close proximity of the two enzymes in native E. coli membranes. This property of the acyltransferases is lost upon separation and reconstitution of enzyme activities; oleoyl-CoA + 1-acyl-sn-glycerol 3-phosphate -> CoA + 1-acyl-2-oleoyl-sn-glycerol 3-phosphate; palmitoyl-CoA + 1-acyl-sn-glycerol 3-phosphate -> CoA + 1-acyl-2-palmitoyl-sn-glycerol 3-phosphate
Specific activity: 0.0008 µmol/min/mg
Localisation: membrane
pH optimum: 9 (assay at)
Temperature optimum: 30 °C (assay at)
Purification: partial, separated from EC 2.3.1.15 using Triton X-100, the enzyme is not solubilized by Triton X-100 or cholate
Renaturation: by mixing 1 vol. of the fraction containing the enzyme with 4 vol. of sonicated phosphatidylcholine/phosphatidylglycerol or total E. coli lipid vesicles

Hares, W.; Frentzen, M. Substrate specificities of the membrane-bound and partially purified microsomal acyl-CoA:1-acylglycerol-3-phosphate acyltransferase from etiolated shoots of Pisum sativum (L.) (1991), Planta, 185, 124-131.
Organisms: Pisum sativum
Protein: pea, cv. Kleine Rheinlaenderin
Natural substrates and products: acyl-CoA + 1-acyl-sn-glycerol 3-phosphate -> CoA + 1,2-diacyl-sn-glycerol 3-phosphate (involved in phospholipid biosynthesis); acyl-CoA thioesters can be considered as the physiological substrates of the microsomal enzyme
Substrates and products: acyl-CoA + 1-acyl-sn-glycerol 3-phosphate -> CoA + 1,2-diacyl-sn-glycerol 3-phosphate (i.e. lysophosphatidic acid, highly specific for 1-acyl-sn-glycerol 3-phosphate, catalyzes acylation of position 2 hydroxyl-group; product: i.e. phosphatidic acid); acyl-CoA + 1-acyl-sn-glycerol 3-phosphate -> CoA + 1,2-diacyl-sn-glycerol 3-phosphate (unsaturated preferred; product: i.e. phosphatidic acid); acyl-CoA + 1-acyl-sn-glycerol 3-phosphate -> CoA + 1,2-diacyl-sn-glycerol 3-phosphate (pronounced specificities and selectivities for unsaturated C18-CoA thioesters; product: i.e. phosphatidic acid); acyl-CoA + 1-oleoyl-sn-glycerol 3-phosphate -> CoA + 2-acyl-1-oleoyl-sn-glycerol 3-phosphate (1-oleoyl-sn-glycerol 3-phosphate is the best acceptor); acyl-CoA + 1-palmitoyl-sn-glycerol 3-phosphate -> CoA + 1-palmitoyl-2-acyl-sn-glycerol 3-phosphate; acyl-CoA + 2-acyl-sn-glycerol 3-phosphate -> CoA + ? (the enzyme does not acylate 2-acyl-sn-glycerol 3-phosphate); acyl-CoA + linoleoyl-sn-glycerol 3-phosphate -> CoA + ?; acyl-CoA + myristoyl-sn-glycerol 3-phosphate -> CoA + ?; gondoyl-CoA + 1-acyl-sn-glycerol 3-phosphate -> CoA + 1-acyl-2-gondoyl-sn-glycerol 3-phosphate (gondoyl-CoA is utilized less efficiently for the reaction than oleoyl-CoA); the microsomal enzyme displays a specificity for unsaturated C18-CoA thioesters and this fatty-acid specificity is not altered in the course of the purification procedure; oleoyl-CoA + 1-acyl-sn-glycerol 3-phosphate -> CoA + 1-acyl-2-oleoyl-sn-glycerol 3-phosphate (oleoyl-CoA is the best substrate, both membrane-bound and partially purified enzyme); palmitoyl-ACP + 1-acyl-sn-glycerol 3-phosphate -> ACP + 1-acyl-2-palmitoyl-sn-glycerol 3-phosphate; palmitoyl-CoA + 1-acyl-sn-glycerol 3-phosphate -> CoA + 1-acyl-2-palmitoyl-sn-glycerol 3-phosphate
Inhibitors (-): CHAPS (above 0.4% w/v)
Specific activity: 0.0066 µmol/min/mg
Localisation: endoplasmic reticulum; microsome (predominantly located in endoplasmic reticulum)
Source tissue: shoot (etiolated)
Temperature optimum: 25 °C (assay at)
Storage: -20°C, particulate preparation, several days; 4°C, soluble preparation, at least 1 day
Purification: partial; using solubilization with CHAPS at high ionic strength, and anion-exchange chromatography on Mono Q column

Hares, W.; Frentzen, M. Properties of the microsomal acyl-CoA:sn-1-acyl-glycerol-3-phosphate acyltransferase from spinach (Spinacia oleracea L.) leaves (1987), J. Plant Physiol., 131, 49-59.
Organisms: Spinacia oleracea
Substrates and products: acyl-CoA + 1-acyl-sn-glycerol 3-phosphate -> CoA + 1,2-diacyl-sn-glycerol 3-phosphate (product: i.e. phosphatidic acid); acyl-CoA + 1-oleoyl-sn-glycerol 3-phosphate -> CoA + 2-acyl-1-oleoyl-sn-glycerol 3-phosphate; acyl-CoA + 1-palmitoyl-sn-glycerol 3-phosphate -> CoA + 1-palmitoyl-2-acyl-sn-glycerol 3-phosphate; acyl-CoA + linoleoyl-sn-glycerol 3-phosphate -> CoA + ?; acyl-CoA + myristoyl-sn-glycerol 3-phosphate -> CoA + ?; the enzyme uses preferentially those acyl donors and acceptors, which contain oleate, specificity and selectivity experiments; oleoyl-CoA + 1-acyl-sn-glycerol 3-phosphate -> CoA + 1-acyl-2-oleoyl-sn-glycerol 3-phosphate; palmitoyl-CoA + 1-acyl-sn-glycerol 3-phosphate -> CoA + 1-acyl-2-palmitoyl-sn-glycerol 3-phosphate
Inhibitors (-): 2-[3,5-di-(t-butyl-4-hydroxyphenyl)thio]hexanate (i.e. DH990, weak)
KM: 0.0014 mM for palmitoyl-CoA; 0.0028 mM for oleoyl-CoA; 0.003 mM for 1-palmitoyl-sn-glycerol 3-phosphate (with oleoyl-CoA); 0.0053 mM for 1-oleoyl-sn-glycerol 3-phosphate (with oleoyl-CoA)
Specific activity: 0.0051 µmol/min/mg
Localisation: endoplasmic reticulum; microsome
Source tissue: leaf
pH optimum: 9-11 (broad, assay at pH 10)
Temperature optimum: 25 °C (assay at)
Storage: -20°C, microsomal preparation, at least 3 weeks

Waku, K.; Hayakawa, F.; Nakazawa, Y. Regulation of the fatty acid pattern of phospholipids in rabbit sarcoplasmic reticulum. Specificity of glycerophosphate, 1-acylglycerophosphate and 2-acylglycerophosphorylcholine acyltransferase systems (1977), J. Biochem., 82, 671-677.
Organisms: Oryctolagus cuniculus, Rattus norvegicus
Substrates and products: acyl-CoA + 1-acyl-sn-glycerol 3-phosphate -> CoA + 1,2-diacyl-sn-glycerol 3-phosphate (with 1 to 5 double bonds) [Rattus norvegicus, Oryctolagus cuniculus]; eicosatetraenoyl-CoA + 1-acyl-sn-glycerol 3-phosphate -> CoA + 1-acyl-2-eicosatetraenoyl-sn-glycerol 3-phosphate [Oryctolagus cuniculus]; linolenoyl-CoA + 1-acyl-sn-glycerol 3-phosphate -> CoA + 1-acyl-2-linolenoyl-sn-glycerol 3-phosphate [Oryctolagus cuniculus]; linoleoyl-CoA + 1-acyl-sn-glycerol 3-phosphate -> CoA + 1-acyl-2-linoleoyl-sn-glycerol 3-phosphate [Rattus norvegicus, Oryctolagus cuniculus]; oleoyl-CoA + 1-acyl-sn-glycerol 3-phosphate -> CoA + 1-acyl-2-oleoyl-sn-glycerol 3-phosphate [Rattus norvegicus, Oryctolagus cuniculus]; palmitoyl-CoA + 1-acyl-sn-glycerol 3-phosphate -> CoA + 1-acyl-2-palmitoyl-sn-glycerol 3-phosphate [Rattus norvegicus, Oryctolagus cuniculus]
KM: 0.125 mM for 1-acyl-sn-glycerol 3-phosphate (in the incorporation of palmitate and linoleate) [Rattus norvegicus, Oryctolagus cuniculus]
Localisation: microsome [Rattus norvegicus, Oryctolagus cuniculus]; sarcoplasmic reticulum [Oryctolagus cuniculus]
Source tissue: liver [Rattus norvegicus]; muscle [Oryctolagus cuniculus]
pH optimum: 7.4 (assay at) [Oryctolagus cuniculus]

Mizuno, M.; Sugiura, Y.; Okuyama, H. Properties of acyl-coenzyme A:1-acylglycerophosphate acyltransferase and lipases in porcine erythrocyte membranes (1984), J. Lipid Res., 25, 843-850.
Organisms: Homo sapiens, Sus scrofa
Substrates and products: acyl-CoA + 1-acyl-sn-glycerol 3-phosphate -> CoA + 1,2-diacyl-sn-glycerol 3-phosphate [Homo sapiens]; acyl-CoA + 1-acyl-sn-glycerol 3-phosphate -> CoA + 1,2-diacyl-sn-glycerol 3-phosphate (CoA esters of unsaturated 16- and 18-carbon fatty acids are the best substrates, followed by those saturated 14-, 16-, and 18-carbon acids, and the unsaturated 20-carbon acids) [Sus scrofa]; acyl-CoA + 1-acyl-sn-glycerol 3-phosphate -> CoA + 1,2-diacyl-sn-glycerol 3-phosphate (with 1 to 5 double bonds) [Sus scrofa]; acyl-CoA + 1-oleoyl-sn-glycerol 3-phosphate -> CoA + 2-acyl-1-oleoyl-sn-glycerol 3-phosphate [Sus scrofa]; acyl-CoA + 1-palmitoyl-sn-glycerol 3-phosphate -> CoA + 1-palmitoyl-2-acyl-sn-glycerol 3-phosphate [Sus scrofa]; acyl-CoA + 2-acyl-sn-glycerol 3-phosphate -> CoA + ? (the enzyme does not acylate 2-acyl-sn-glycerol 3-phosphate) [Sus scrofa]; acyl-CoA + linoleoyl-sn-glycerol 3-phosphate -> CoA + ? [Sus scrofa]; acyl-CoA + myristoyl-sn-glycerol 3-phosphate -> CoA + ? [Sus scrofa]; oleoyl-CoA + 1-acyl-sn-glycerol 3-phosphate -> CoA + 1-acyl-2-oleoyl-sn-glycerol 3-phosphate [Sus scrofa]
Inhibitors (-): at low concentrations of enzyme protein, the enzyme is possibly inactivated by the detergent action of substrates [Sus scrofa]; sodium deoxycholate (concentration-dependent inactivation) [Sus scrofa]; Triton X-100 (concentration-dependent inactivation) [Sus scrofa]
Localisation: membrane [Homo sapiens, Sus scrofa]
Source tissue: erythrocyte (mature) [Homo sapiens, Sus scrofa]
pH optimum: 7.4 (assay at) [Sus scrofa]
Temperature optimum: 22 °C (assay at) [Sus scrofa]
Stability: the long time required for fractionation after hypotonic hemolysis probably contributes to the loss of activity [Sus scrofa]